Functional analyses of five core clusters
Comprehensive characterization of immune- and inflammation-associated biomarkers based on multi-omics integration in kidney renal clear cell carcinoma. Enyang Zhao, et al. J Transl Med. 2019;17:177. PMC6537414, F6

Functional analyses of five core clusters. a GO terms enriched for genes in the five core clusters, respectively, ranked by − log10(P) are presented as bar plots. b The KEGG pathway, the JAK/SAT signalling pathway and the genes in the core clusters are coloured red

Automatic matches of the figure's words to Homo sapiens gene names (unchecked): IL2RG, IL2RB, PRLR, IL6ST, IL4R, GHR, CSF3R, JAK1, JAK2, PTPN2, STAM, PTPN6, PTPN11, PIK3R1, STAT3, GRB2, AKT1, EP300, PIAS1, MTOR, HRAS, CISH, GFAP, BCL2, CDKN1A, BCL2L1, MYC, RAF1, MCL1, SOCS3, PIM1
